dzank1 (ZFIN:ZDB-GENE-051113-296)
Organism: Danio rerio
Type: Gene Ontology causal activity model

Annotated activities:
- dzank1 acts causally upstream of or within eye photoreceptor cell development [mutant phenotype: PMID 26485514]